One subsystem of Staphylococcus aureus N315 (BioModels MODEL2007150001), a genome-scale metabolic model of Staphylococcus aureus: 17 reactions and 19 genes.
The model assigns no subsystems; reactions are grouped by the KEGG pathway of their KEGG reaction, so a group may be only a fragment of its pathway.

1. D-Glycerate:NADP+ 2-oxidoreductase, EC 1.1.1.26, 1.1.1.29, 1.1.1.81
   D-Glycerate + NAD+ ⇌ Hydroxypyruvate + NADH + H+  (cytosol)
   KEGG R01388

2. (S)-malate:NAD+ oxidoreductase, EC 1.1.1.37, 1.1.1.299
   (S)-Malate + NAD+ ⇌ Oxaloacetate + NADH + H+  (cytosol)
   KEGG R00342

3. Formate:NAD+ oxidoreductase, EC 1.17.1.9
   Formate + NAD+ ⇌ H+ + CO2 + NADH  (cytosol)
   Genes: SA0171 or SA2102
   KEGG R00519

4. 5,10-Methylenetetrahydrofolate:glycine hydroxymethyltransferase, EC 2.1.2.1
   5,10-Methylenetetrahydrofolate + Glycine + H2O ⇌ Tetrahydrofolate + L-Serine  (cytosol)
   Genes: SA1915
   KEGG R00945

5. L-O-Phosphoserine phosphohydrolase, EC 3.1.3.3
   O-Phospho-L-serine + H2O ⇌ L-Serine + Orthophosphate  (cytosol)
   Genes: SA1872
   KEGG R00582

6. ATP:glycerone phosphotransferase, EC 2.7.1.29
   ATP + Glycerone ⇌ ADP + Glycerone phosphate  (cytosol)
   KEGG R01011

7. D-Fructose-1,6-bisphosphate D-glyceraldehyde-3-phosphate-lyase, EC 4.1.2.13
   D-Fructose 1,6-bisphosphate ⇌ Glycerone phosphate + D-Glyceraldehyde 3-phosphate  (cytosol)
   Genes: SA1927 or SA2399
   KEGG R01068

8. ATP:acetate phosphotransferase, EC 2.7.2.1, 2.7.2.15
   ATP + Acetate ⇌ ADP + Acetyl phosphate  (cytosol)
   Genes: SA1533
   KEGG R00315

9. Acetyl-CoA:orthophosphate acetyltransferase, EC 2.3.1.8
   Acetyl-CoA + Orthophosphate ⇌ CoA + Acetyl phosphate  (cytosol)
   Genes: SA0545
   KEGG R00230

10. 2-Phospho-D-glycerate hydro-lyase, EC 4.2.1.11
   2-Phospho-D-glycerate ⇌ Phosphoenolpyruvate + H2O  (cytosol)
   Genes: SA0731
   KEGG R00658

11. 2-Phospho-D-glycerate 2,3-phosphomutase, EC 5.4.2.11, 5.4.2.12
   2-Phospho-D-glycerate ⇌ 3-Phospho-D-glycerate  (cytosol)
   Genes: SA0361 or SA2204 or SA0730
   KEGG R01518

12. 3-Phospho-D-glycerate:NAD+ 2-oxidoreductase, EC 1.1.1.95
   3-Phospho-D-glycerate + NAD+ ⇌ 3-Phosphonooxypyruvate + NADH + H+  (cytosol)
   Genes: SA1545
   KEGG R01513

13. Acetate:CoA ligase (AMP-forming), EC 6.2.1.1
   ATP + Acetate + CoA ⇌ AMP + Diphosphate + Acetyl-CoA  (cytosol)
   Genes: SA1554 or SA2402
   KEGG R00235

14. D-arabino-3-Hexulose 6-phosphate formaldehyde-lyase, EC 4.1.2.43
   D-Ribulose 5-phosphate + Formaldehyde ⇌ D-arabino-Hex-3-ulose 6-phosphate  (cytosol)
   Genes: SA0528
   KEGG R05338

15. rxn03644, EC 5.3.1.27
   D-arabino-Hex-3-ulose 6-phosphate ⇌ D-Fructose 6-phosphate  (cytosol)
   Genes: SA0529
   KEGG R05339

16. ATP:D-fructose-6-phosphate 1-phosphotransferase, EC 2.7.1.11
   ATP + D-Fructose 6-phosphate ⇌ ADP + D-Fructose 1,6-bisphosphate  (cytosol)
   Genes: SA1521
   KEGG R00756

17. D-Fructose-1,6-bisphosphate 1-phosphohydrolase, EC 3.1.3.11
   D-Fructose 1,6-bisphosphate + H2O ⇌ D-Fructose 6-phosphate + Orthophosphate  (cytosol)
   Genes: SA2304
   KEGG R00762

Genes: SA1545, SA0171, SA2102, SA1915, SA0545, SA1521, SA1533, SA2304, SA1872, SA1927, SA2399, SA0731, SA0361, SA2204, SA0730, SA1554, SA2402, SA0528, SA0529

Subsystem: Methane metabolism